Reaction: NADP+ + Benzene dihydrodiol <-> H+ + NADPH + 2-Hydroxycyclohexa-3,5-diene-1-one (SABIO-RK)

Homo sapiens: 3alpha-hydroxysteroid dehydrogenase (A-specific) (EC 1.1.1.213), AKR1C4 (P17516). Source: Structure-function of human 3 alpha-hydroxysteroid dehydrogenases: genes and proteins (PMID 15026176).
  - NADP+ + Benzene dihydrodiol => 2-Hydroxycyclohexa-3,5-diene-1-one + H+ + NADPH; tissue Hep-G2 cell; rate law Michaelis-Menten; recombinant; pH 7.4, 25 °C; kcat 0.03333 s^-1, concentration(NADP+) 0.0023 M, kcat/Km(Benzene dihydrodiol) 2000 M^-1 s^-1, Km(Benzene dihydrodiol) 1.7e-05 M
Homo sapiens: 3alpha-hydroxysteroid dehydrogenase (A-specific) (EC 1.1.1.213), AKR1C3 (P42330). Source: Structure-function of human 3 alpha-hydroxysteroid dehydrogenases: genes and proteins (PMID 15026176).
  - NADP+ + Benzene dihydrodiol => NADPH + H+ + 2-Hydroxycyclohexa-3,5-diene-1-one; tissue Hep-G2 cell; rate law Michaelis-Menten; recombinant; pH 7.4, 25 °C; kcat/Km(Benzene dihydrodiol) 46.67 M^-1 s^-1, kcat 0.015 s^-1, Km(Benzene dihydrodiol) 0.00032 M, concentration(NADP+) 0.0023 M
Homo sapiens: 3alpha-hydroxysteroid dehydrogenase (A-specific) (EC 1.1.1.213), AKR1C2 (P52895). Source: Structure-function of human 3 alpha-hydroxysteroid dehydrogenases: genes and proteins (PMID 15026176).
  - Benzene dihydrodiol + NADP+ => NADPH + 2-Hydroxycyclohexa-3,5-diene-1-one + H+; tissue Hep-G2 cell; rate law Michaelis-Menten; recombinant; pH 7.4, 25 °C; kcat 0.01833 s^-1, concentration(NADP+) 0.0023 M, kcat/Km(Benzene dihydrodiol) 10 M^-1 s^-1, Km(Benzene dihydrodiol) 0.0018 M
Homo sapiens: 3alpha-hydroxysteroid dehydrogenase (A-specific) (EC 1.1.1.213), AKR1C2 (P52895). Source: Structural and functional comparison of two human liver dihydrodiol dehydrogenases associated with 3 alpha-hydroxysteroid dehydrogenase activity (PMID 1554355).
  - NADP+ + Benzene dihydrodiol => 2-Hydroxycyclohexa-3,5-diene-1-one + NADPH + H+; tissue liver; rate law Michaelis-Menten; pH 7.4, 25 °C; concentration(NADP+) 0.00025 M, Km(Benzene dihydrodiol) 0.005 M, kcat 0.03167 s^-1
  - Benzene dihydrodiol + NADP+ => NADPH + H+ + 2-Hydroxycyclohexa-3,5-diene-1-one; tissue liver; rate law Michaelis-Menten; pH 7.4, 25 °C; kcat 0.0003333 s^-1, concentration(NADP+) 0.00025 M, concentration(Benzene dihydrodiol) 0.0005 M
Homo sapiens: 3alpha-hydroxysteroid dehydrogenase (A-specific) (EC 1.1.1.213), AKR1C1 (Q04828). Source: Structure-function of human 3 alpha-hydroxysteroid dehydrogenases: genes and proteins (PMID 15026176).
  - NADP+ + Benzene dihydrodiol => NADPH + H+ + 2-Hydroxycyclohexa-3,5-diene-1-one; tissue Hep-G2 cell; rate law Michaelis-Menten; recombinant; pH 7.4, 25 °C; Km(Benzene dihydrodiol) 0.00015 M, kcat/Km(Benzene dihydrodiol) 316.7 M^-1 s^-1, concentration(NADP+) 0.0023 M, kcat 0.04833 s^-1
Homo sapiens: 3alpha-hydroxysteroid dehydrogenase (B-specific) (EC 1.1.1.50), AKR1C4 (P17516). Source: Structural and functional comparison of two human liver dihydrodiol dehydrogenases associated with 3 alpha-hydroxysteroid dehydrogenase activity (PMID 1554355).
  - NADP+ + Benzene dihydrodiol => 2-Hydroxycyclohexa-3,5-diene-1-one + H+ + NADPH; tissue liver; rate law Michaelis-Menten; pH 7.4, 25 °C; concentration(NADP+) 0.00025 M, Km(Benzene dihydrodiol) 2.9e-05 M, kcat 0.03667 s^-1
  - NADP+ + Benzene dihydrodiol => 2-Hydroxycyclohexa-3,5-diene-1-one + NADPH + H+; tissue liver; rate law Michaelis-Menten; pH 7.4, 25 °C; concentration(NADP+) 0.00025 M, kcat 0.3167 s^-1, Km(Benzene dihydrodiol) 0.00109 M
Homo sapiens: trans-1,2-dihydrobenzene-1,2-diol dehydrogenase (EC 1.3.1.20), AKR1C1 (Q04828). Source: Relationship of human liver dihydrodiol dehydrogenases to hepatic bile-acid-binding protein and an oxidoreductase of human colon cells (PMID 8573067).
  - NADP+ + Benzene dihydrodiol => 2-Hydroxycyclohexa-3,5-diene-1-one + H+ + NADPH; tissue liver; recombinant; pH 7.4, 25 °C; kcat 0.145 s^-1, concentration(NADP+) 0.00025 M, Km(Benzene dihydrodiol) 0.00087 M
  - NADP+ + Benzene dihydrodiol => H+ + NADPH + 2-Hydroxycyclohexa-3,5-diene-1-one; tissue liver; pH 7.4, 25 °C; concentration(NADP+) 0.00025 M, Km(Benzene dihydrodiol) 0.00058 M, kcat 0.05333 s^-1
Tetrahymena pyriformis: 20alpha-hydroxysteroid dehydrogenase (EC 1.1.1.149), P35430. Source: Purification and characterization of a novel dimeric 20 alpha-hydroxysteroid dehydrogenase from Tetrahymena pyriformis (PMID 8280099).
  - Benzene dihydrodiol + NADP+ => 2-Hydroxycyclohexa-3,5-diene-1-one + H+ + NADPH; rate law Michaelis-Menten; recombinant; pH 10, 25 °C; Vmax/Km(Benzene dihydrodiol) 0.1667 l g^-1 s^-1, Vmax 0.0003433 mol s^-1 g^-1, Km(Benzene dihydrodiol) 0.0021 M, concentration(NADP+) 0.00025 M